Phosphatidylethanolamine biosynthesis in Shewanella sp. (strain MR-4)

Class: Phospholipid metabolism

Sub-pathway: phosphatidylethanolamine from CDP-diacylglycerol
Step 2 of 2: Phosphatidylserine decarboxylase proenzyme, gene psd (Shewmr4_0589), UniProt Q0HMP8, EC 4.1.1.65
  a 1,2-diacyl-sn-glycero-3-phospho-L-serine + H(+) = a 1,2-diacyl-sn-glycero-3-phosphoethanolamine + CO2 [RHEA:20828]
  Cofactors: pyruvate
  Location: Cell membrane; Peripheral membrane protein
  Function: Catalyzes the formation of phosphatidylethanolamine (PtdEtn) from phosphatidylserine (PtdSer).
  Evidence for the pathway: by sequence model
